Alpha-ribazole biosynthesis in Ralstonia nicotianae (strain ATCC BAA-1114 / GMI1000) (Ralstonia solanacearum)

Class: Nucleoside biosynthesis

Sub-pathway: alpha-ribazole from 5,6-dimethylbenzimidazole
Step 1 of 2: Nicotinate-nucleotide--dimethylbenzimidazole phosphoribosyltransferase, gene cobT (RSc2397), UniProt Q8XWS3, EC 2.4.2.21
  5,6-dimethylbenzimidazole + nicotinate beta-D-ribonucleotide = alpha-ribazole 5'-phosphate + nicotinate + H(+) [RHEA:11196]
  Evidence for the pathway: by sequence model
